Organism: Beauveria bassiana ARSEF 2860
Core enzymes: HR-PKS

Genes, in cluster order
- dcsC (BBA_03806; EJP67232.1; 544 aa, -): cytochrome P450 monooxygenase DcsC
- dcsE (BBA_03807; EJP67233.1; 577 aa, +): FAD-linked oxidoreductase DcsE
- dcsD (BBA_03808; EJP67234.1; 251 aa, -): short-chain dehydrogenase/reductase DcsD
- dcsB (BBA_03809; EJP67235.1; 302 aa, -): thioesterase DcsB
- dcsA (BBA_03810; EJP67236.1; 2413 aa, +): polyketide synthase DcsA

References: PMID 33351624, doi:10.1021/jacs.0c11226

The cluster makes decarestricitine C1 (FunBGCs FBGC00571).